Reaction: L-Glutamate + GTP + Coenzyme F420-0 <-> Phosphate + GDP + Coenzyme F420-1 (SABIO-RK)

Methanocaldococcus jannaschii: coenzyme F420-0:L-glutamate ligase (EC 6.3.2.31), cofE (Q58178). Source: CofE catalyzes the addition of two glutamates to F420-0 in F420 coenzyme biosynthesis in Methanococcus jannaschii (PMID 12911320).
  - GTP + Coenzyme F420-0 + L-Glutamate => Coenzyme F420-1 + GDP + Phosphate; rate law Michaelis-Menten; recombinant; pH 8.5, 50 °C; concentration(unknown compound) 0.01 to 0.04 mg/ml, Vmax 4e-08 ± 1.5e-09 mol s^-1 g^-1, concentration(GTP) 0.005 M, concentration(L-Glutamate) 0.01 M, Km(Coenzyme F420-0) 1e-06 ± 1.5e-07 M, concentration(Coenzyme F420-0) 0 to 3e-05 M